# CD72 antigen
KEGG ortholog K06504
Symbol: CD72

Pathways
* B cell receptor signaling pathway (map04662)

Functional classification
* KEGG Orthology (KO) > Brite Hierarchies > Protein families: signaling and cellular processes > CD molecules
* KEGG Orthology (KO) > Brite Hierarchies > Protein families: signaling and cellular processes > Lectins
* CD molecules > Proteins
* Lectins > C-Type lectins > NK cell receptors

Genes in model organisms
* Homo sapiens (human): CD72
* Mus musculus (house mouse): Cd72
* Rattus norvegicus (rat): Cd72

References
* Van de Velde H et al. The B-cell surface protein CD72/Lyb-2 is the ligand for CD5. Nature 351:662-5 (1991) PMID:1711157
